Curated chemical-gene interactions, Comparative Toxicogenomics Database
Organism: Mus musculus

Effects on cell and tissue processes:
- [Arsenic affects regulation of mitochondrial membrane permeability] which results in increased export of the compound, in Hepatocytes, Cells, Cultured, Mitochondria (PMID 36117518)

Compound: tetramethylrhodamine methyl ester (MeSH C401833)
